MetaCyc pathway: rhizocticin A and B biosynthesis

12 reactions in ModelSEED biochemistry, ordered through shared intermediates.

1. rxn00462 | phosphoenolpyruvate 2,3-phosphonomutase | 3-Phosphonopyruvate => Phosphoenolpyruvate + H+ | EC 5.4.2.9; dG'0 -4.2 +/- 0.0 kcal/mol (openTECR)
2. rxn02845 | 3-phosphonopyruvate carboxy-lyase | H+ + 3-Phosphonopyruvate => CO2 + Phosphonoacetaldehyde | EC 4.1.1.82
3. rxn41724 | 2-keto-4-hydroxy-5-phosphonopentanoate aldolase | Oxaloacetate + H+ + Phosphonoacetaldehyde <=> CO2 + 2-keto-4-hydroxy-5-phosphopentanoate | EC 4.1.3.-
4. rxn44027 | 2-keto-4-hydroxy-5-phosphonopentanoate dehydratase | 2-keto-4-hydroxy-5-phosphopentanoate <=> H2O + 2-keto-5-phospho-3-cis-pentenoate | dG'0 0.5 +/- 0.4 kcal/mol (eQuilibrator)
5. rxn43792 | 2-keto-5-phosphono-3-cis-pentanoate aminotransferase | L-Amino-Acids + 2-keto-5-phospho-3-cis-pentenoate <=> 2-Oxo-carboxylates + 2-amino-5-phosphono-3-pentenoate
6. rxn45184 | 2-amino-5-phosphono-3-cis-pentanoate-arginine ligase | ATP + L-Arginine + 2-amino-5-phosphono-3-pentenoate <=> ADP + Phosphate + H+ + Rhizocticin A
7. rxn47505 | rhizoctricin A-valine ligase | ATP + L-Valine + Rhizocticin A <=> ADP + Phosphate + H+ + L-Val-L-Arg-APPA
8. rxn45799 | L-valy-L-arginyl-4-hydroxy-5-phosphonopentanoate dehydratase | L-valyl-L-arginyl-4-hydroxy-5-phosphonopentanoate <=> H2O + L-Val-L-Arg-APPA | dG'0 0.6 +/- 0.4 kcal/mol (eQuilibrator)
9. rxn42168 | 2-amino-4-hydroxy-5-phosphonopentanoate-arginine ligase | ATP + L-Arginine + 2-amino-4-hydroxy-5-phosphonopentanoate <=> ADP + Phosphate + H+ + L-arginyl-4-hydroxy-5-phosphonopentanoate
10. rxn44025 | L-arinyl-4-hydroxy-5-phosphonopantanoate-valine ligase | ATP + L-Valine + L-arginyl-4-hydroxy-5-phosphonopentanoate <=> ADP + Phosphate + H+ + L-valyl-L-arginyl-4-hydroxy-5-phosphonopentanoate
11. rxn44696 | 2-keto-4-hydroxy-5-phosphonopentanoate aminotransferase | L-Amino-Acids + 2-keto-4-hydroxy-5-phosphopentanoate <=> 2-Oxo-carboxylates + 2-amino-4-hydroxy-5-phosphonopentanoate
12. rxn48189 | 2-amino-4-hydroxy-5-phosphonopentanoate dehydratase | 2-amino-4-hydroxy-5-phosphonopentanoate <=> H2O + 2-amino-5-phosphono-3-pentenoate | dG'0 0.5 +/- 0.4 kcal/mol (eQuilibrator)

Classes: Antibiotic Biosynthesis; Secondary Metabolite Biosynthesis